Pathway figure: The classical biosynthetic pathway from campesterol to brassinolide showing known mutants in Arabidopsis that block the conversion of intermediates at the steps indicated, or prevent BR perception and/or signal transduction
Paper: Brassinosteroids. Steven D. Clouse. Arabidopsis Book. 2011;9:e0151. PMC3268510, F5
Text mining of the figure suggests these Homo sapiens genes: CPD

Caption: The classical biosynthetic pathway from campesterol to brassinolide showing known mutants in Arabidopsis that block the conversion of intermediates at the steps indicated, or prevent BR perception and/or signal transduction. The pathway on the left is termed Early C-6 Oxidation and that on the right, Late C-6 Oxidation. BR-6-Oxidase has been shown to convert 6-Deoxocastasterone and 6-Deoxotyphasterol to the corresponding 6-oxo compounds in Arabidopsis, while the conversion of 3-Dehydro-6-deoxoteasterone and 6-Deoxoteasterone has been demonstrated so far in recombinant yeast cells only. As discussed in the text, several revisions and alterations in the classical pathway have occurred over the past several years that have shortened the route from campesterol to brassinolide. Furthermore, biochemical evidence suggests CPD is unlikely to be a C-23 hydroxylase.
